Organism: Prochlorococcus marinus (strain MIT 9303)

Sub-pathway: malonyl-CoA from acetyl-CoA
Step 1 of 1: Acetyl-coenzyme A carboxylase carboxyl transferase subunit alpha, gene accA (P9303_07821), UniProt A2C7S3, EC 2.1.3.15
  N(6)-carboxybiotinyl-L-lysyl-[protein] + acetyl-CoA = N(6)-biotinyl-L-lysyl-[protein] + malonyl-CoA [RHEA:54728]
  Location: Cytoplasm
  Evidence for the pathway: by sequence model
Step 1 of 1: Acetyl-coenzyme A carboxylase carboxyl transferase subunit beta, gene accD (P9303_17311), UniProt A2CAG3, EC 2.1.3.15
  N(6)-carboxybiotinyl-L-lysyl-[protein] + acetyl-CoA = N(6)-biotinyl-L-lysyl-[protein] + malonyl-CoA [RHEA:54728]
  Cofactors: Zn(2+)
  Location: Cytoplasm
  Function: Component of the acetyl coenzyme A carboxylase (ACC) complex. Biotin carboxylase (BC) catalyzes the carboxylation of biotin on its carrier protein (BCCP) and then the CO(2) group is transferred by the transcarboxylase to acetyl-CoA to form malonyl-CoA.
  Evidence for the pathway: by sequence model

Pathway: malonyl-CoA biosynthesis (lipid metabolism) in Prochlorococcus marinus (strain MIT 9303).
